Reaction: NAD+ + Peptide diphthamide <-> Nicotinamide + Peptide N-(ADP-D-ribosyl)diphthamide (SABIO-RK)
KEGG Reaction: R04074
MetaNetX Reaction: MNXR148542
MetaCyc Reaction: RXN-11372

Pseudomonas aeruginosa: NAD+---diphthamide ADP-ribosyltransferase (EC 2.4.2.36).
  - Peptide diphthamide + NAD+ => Peptide N-(ADP-D-ribosyl)diphthamide + Nicotinamide; rate law Michaelis-Menten; recombinant; pH 7.8, 25 °C; Vmax 3.9e-12 ± 5e-13 mol/s, concentration(NAD+) 5e-05 to 0.0007 M, kcat/Km(NAD+) 4.167e+04 M^-1 s^-1, kcat 11.25 ± 1.417 s^-1, concentration(unknown compound) 5e-09 M, concentration(Peptide diphthamide) 2e-05 M, Km(NAD+) 0.000275 ± 5.2e-05 M
  - Peptide diphthamide + NAD+ => Peptide N-(ADP-D-ribosyl)diphthamide + Nicotinamide; rate law Michaelis-Menten; recombinant; pH 7.8, 25 °C; concentration(Peptide diphthamide) 2e-06 to 2.5e-05 M, Vmax 4.3e-12 ± 4e-13 mol/s, kcat/Km(Peptide diphthamide) 1.547e+06 M^-1 s^-1, concentration(unknown compound) 2e-08 M, concentration(NAD+) 0.0005 M, Km(Peptide diphthamide) 8e-06 ± 1.8e-06 M, kcat 12.23 ± 1.117 s^-1
  - Peptide diphthamide + NAD+ => Peptide N-(ADP-D-ribosyl)diphthamide + Nicotinamide; rate law Hill Cooperativity; recombinant; Kd(Peptide diphthamide) 7.1e-07 ± 2.1e-07 M, kcat 12 ± 1.1 s^-1, kcat/Km(Peptide diphthamide) 6e+05 ± 4e+04 M^-1 s^-1, concentration(Peptide diphthamide) 0 to 6e-06 M, Km(Peptide diphthamide) 2e-05 ± 1.3e-06 M, Hill coefficient(Peptide diphthamide) 2, concentration(unknown compound) 1e-06 M